sarma3 (SBML model, repository ICB-DCM/solverstudy)

Organism: Homo sapiens

Compartments: compartment (size 1) GO:0005623; No Name (size 1)

Species
- MKKK: symbol species_1; in compartment; initial 300; UniProt P04049 RAF1
- P2: symbol species_10; in compartment; initial 200; UniProt P51452 DUSP3
- Sig: symbol species_11; in compartment; initial 20; UniProt P61225 RAP2B
- MKKK_P: symbol species_2; in compartment; initial 0; KEGG C00562; UniProt P04049 RAF1
- MKK: symbol species_3; in compartment; initial 1200; UniProt Q02750 MAP2K1
- MKK_P: symbol species_4; in compartment; initial 0; KEGG C00562; UniProt Q02750 MAP2K1
- MKK_PP: symbol species_5; in compartment; initial 0; KEGG C00562; UniProt Q02750 MAP2K1
- MK: symbol species_6; in compartment; initial 1200; UniProt P27361 MAPK3
- MK_P: symbol species_7; in compartment; initial 0; KEGG C00562; UniProt P27361 MAPK3
- MK_PP: symbol species_8; in compartment; initial 0; KEGG C00562; UniProt P27361 MAPK3
- P1: symbol species_9; in compartment; initial 100; UniProt P51452 DUSP3

Reactions
1. 1: MKKK => MKKK_P
   modifiers: Sig (raises the rate), MKKK
   rate = compartment_1 * function_1(species_1, parameter_1, k1, species_11)
   with k1 = 1
   GO:0016310
2. 10: MK_P => MK
   modifiers: P2 (raises the rate), MK, MKK, MK_PP (lowers the rate), MKK_P (lowers the rate), MKK_PP (lowers the rate), MK_P
   rate = compartment_1 * function_10(species_7, species_5, species_4, species_8, species_3, species_6, species_10, parameter_10, parameter_13, parameter_14, parameter_12, parameter_9, k10b)
   with k10b = 0.086
   GO:0016311
3. 2: MKKK_P => MKKK
   modifiers: MKK, MKK_P (lowers the rate), MKK_PP (lowers the rate), P1 (raises the rate), MKKK, MKKK_P
   rate = compartment_1 * function_2(species_2, species_1, species_9, species_5, species_4, species_3, parameter_11, parameter_2, parameter_5, parameter_6, k2a)
   with k2a = 0.086
   GO:0016311
4. 3: MKK => MKK_P
   modifiers: MKK_P, MKK, MKKK_P (raises the rate)
   rate = compartment_1 * function_3(k3, species_2, species_3, parameter_3, species_4, parameter_4)
   with k3 = 0.01
   GO:0016310
5. 4: MKK_P => MKK_PP
   modifiers: MKK (lowers the rate), MKK_P, MKKK_P (raises the rate)
   rate = compartment_1 * function_4(k4, species_2, species_4, parameter_4, species_3, parameter_3)
   with k4 = 15
   GO:0016310
6. 5: MKK_PP => MKK_P
   modifiers: P2 (raises the rate), MKKK_P (lowers the rate), MKKK, MK, MKK, P1 (raises the rate), MK_PP (lowers the rate), MK_P (lowers the rate), MKK_P, MKK_PP
   rate = compartment_1 * function_5(species_5, species_4, species_7, species_8, species_9, species_3, species_6, k5a, parameter_5, species_1, species_2, k5b, species_10, parameter_13, parameter_6, parameter_11, parameter_2, parameter_14, parameter_12, parameter_10, parameter_9)
   with k5b = 0.092, k5a = 0.092
   GO:0016311
7. 6: MKK_P => MKK
   modifiers: P2 (raises the rate), MKKK_P (lowers the rate), MKKK, MK, MKK, MK_PP (lowers the rate), MK_P (lowers the rate), MKK_PP (lowers the rate), MKK_P, P1 (raises the rate)
   rate = compartment_1 * function_6(species_9, species_4, species_5, species_7, species_8, species_3, species_6, k6a, parameter_6, species_1, species_2, species_10, parameter_14, parameter_2, parameter_11, parameter_5, k6b, parameter_13, parameter_12, parameter_10, parameter_9)
   with k6b = 0.086, k6a = 0.086
   GO:0016311
8. 7: MK => MK_P
   modifiers: MK_P, MK, MKK_PP (raises the rate)
   rate = compartment_1 * function_7(k7, species_5, species_6, parameter_7, species_7, parameter_8)
   with k7 = 0.01
   GO:0016310
9. 8: MK_P => MK_PP
   modifiers: MK (lowers the rate), MK_P, MKK_PP (raises the rate)
   rate = compartment_1 * function_8(k7, species_5, species_7, parameter_8, species_6, parameter_7)
   with k7 = 15
   GO:0016310
10. 9: MK_PP => MK_P
   modifiers: P2 (raises the rate), MK, MKK, MK_P, MKK_P (lowers the rate), P1 (lowers the rate), MK_PP
   rate = compartment_1 * function_9(species_8, species_9, species_4, species_7, species_3, species_6, species_10, parameter_9, parameter_13, parameter_14, parameter_12, parameter_10, k9b)
   with k9b = 0.092
   GO:0016311

Functions
- function_8(k7, MKK_PP, MK_P, K8, MK, K7) = k7 * MKK_PP * MK_P / K8 / (1 + MK / K7 + MK_P / K8)
- function_9(MK_PP, MKK_PP, MKK_P, MK_P, MKK, MK, P2, K9b, K5b, K6b, Kse2, K10b, k9b) = k9b * P2 * MK_PP / K9b / (1 + MKK_PP / K5b + MKK_P / K6b + MKK / Kse2 + MK / Kse2 + MK_P / K10b + MK_PP / K9b)
- function_7(k7, MKK_PP, MK, K7, MK_P, K8) = k7 * MKK_PP * MK / K7 / (1 + MK / K7 + MK_P / K8)
- function_5(MKK_PP, MKK_P, MK_P, MK_PP, P1, MKK, MK, k5a, K5a, MKKK, MKKK_P, k5b, P2, K5b, K6a, Kse1, K2a, K6b, Kse2, K10b, K9b) = k5a * P1 * MKK_PP / K5a / (1 + MKKK_P / K2a + MKKK / Kse1 + MKK_PP / K5a + MKK_P / K6a + MKK / Kse1) + k5b * P2 * MKK_PP / K5b / (1 + MKK_PP / K5b + MKK_P / K6b + MKK / Kse2 + MK / Kse2 + MK_P / K10b + MK_PP / K9b)
- function_4(k4, MKKK_P, MKK_P, K4, MKK, K3) = k4 * MKKK_P * MKK_P / K4 / (1 + MKK / K3 + MKK_P / K4)
- function_1(MKKK, K1, k1, Sig) = k1 * Sig * MKKK / (K1 + MKKK)
- function_6(P1, MKK_P, MKK_PP, MK_P, MK_PP, MKK, MK, k6a, K6a, MKKK, MKKK_P, P2, K6b, K2a, Kse1, K5a, k6b, K5b, Kse2, K10b, K9b) = k6a * P1 * MKK_P / K6a / (1 + MKKK_P / K2a + MKKK / Kse1 + MKK_PP / K5a + MKK_P / K6a + MKK / Kse1) + k6b * P2 * MKK_P / K6b / (1 + MKK_PP / K5b + MKK_P / K6b + MKK / Kse2 + MK / Kse2 + MK_P / K10b + MK_PP / K9b)
- function_3(k3, MKKK_P, MKK, K3, MKK_P, K4) = k3 * MKKK_P * MKK / K3 / (1 + MKK / K3 + MKK_P / K4)
- function_2(MKKK_P, MKKK, P1, MKK_PP, MKK_P, MKK, Kse1, K2a, K5a, K6a, k2a) = k2a * MKKK_P * P1 / K2a / (1 + MKKK_P / K2a + MKKK / Kse1 + MKK_PP / K5a + MKK_P / K6a + MKK / Kse1)
- function_10(MK_P, MKK_PP, MKK_P, MK_PP, MKK, MK, P2, K10b, K5b, K6b, Kse2, K9b, k10b) = k10b * P2 * MK_P / K10b / (1 + MKK_PP / K5b + MKK_P / K6b + MKK / Kse2 + MK / Kse2 + MK_P / K10b + MK_PP / K9b)

Parameters
parameter_1 (K1) = 100; parameter_10 (K10b) = 108.6; parameter_11 (Kse1) = 3e+51; parameter_12 (Kse2) = 3e+51; parameter_13 (K5b) = 24.3; parameter_14 (K6b) = 108.6; parameter_2 (K2a) = 54.3; parameter_3 (K3) = 50.5; parameter_4 (K4) = 500; parameter_5 (K5a) = 24.3; parameter_6 (K6a) = 108.6; parameter_7 (K7) = 50.5
parameter_8 (K8) = 500; parameter_9 (K9b) = 24.3